Candidate Homo sapiens genes, from OCR of the figure and alias matching: MAVS, IRF3, IRAK2, TRAF6, TLR3, TLR7, IRAK4, TRAK2, MYD88, IRF7, IFNAR2, TYK2, STAT2, IRF9, SOCS3

Caption: PRRSV utilizes miRNAs to help itself escape the host innate immune response. RIG-I and MDA5 detect dsRNA and initiate the adaptor protein MAVS to trigger IRF3 and NF-κB activations. TLR3, located at endosomes, senses dsRNA and transduces signals through TRIF, IRAK2, and TRAF6, leading to the activation of IRF3 and NF-κB. TLR7 senses ssRNA and transduces signals through MyD88, IRAK4, IRAK1, IRAK2, and TRAF6, subsequently activating IRF7 and NF-κB. After transferring to the nucleus, IRFs and NF-κB will transactivate the promoters to induce IFN-I expressions. IFN-I binds to IFNAR1 and IFNAR2 heterodimers, which transduce signals through recruiting JAK1 and TYK2, and result in STAT1 and STAT2 activation and binding to IRF9, constituting the ISGF3 complex. The complex translocates into the nucleus and promotes ISGs gene expression. SOCS3, a JAKs kinase inhibitor, can directly bind JAK1, JAK2, and TYK2 to inhibit their kinase activity and suppress IFN-mediated antiviral and anti-proliferative activities. κB-Ras2 binds directly to IκBα and inhibits IKK-dependent phosphorylation and subsequent degradation, thus inhibiting NF-κB signaling. HO-1 is an inducible enzyme and plays a critical role in immunomodulatory functions. NFIA and NFIB can induce interferon-β production. miR-373 is a novel negative miRNA to IFN-I signaling pathway by targeting NFIA, NFIB, IRAK1, IRAK2, IRAK4, IFNAR1, and IFNAR2 to promote PRRSV replication. miR-382-5p inhibits IFN-I production by targeting HSP60 and promotes PRRSV infection. miR-30c targets JAK1 and IFNAR2 to impair IFN-I signaling and then enhance PRRSV replication. PRRSV infection significantly down-regulates the expression of miR-218 to increase the expression of SOCS3, which inhibits the IFN-I response. PRRSV infection gradually decreases the expression of miR-125b, which relieves the stabilizing effect of SOCS3 on κB-Ras2, leading to NF-κB activation to facilitate PRRSV multiplication. miR-24-3p suppresses HO-1 expression to facilitate PRRSV replication and infection.
Paper: Porcine Reproductive and Respiratory Syndrome Virus Evades Antiviral Innate Immunity via MicroRNAs Regulation. Xuan Zhang, et al. Front Microbiol. 2021;12:804264. PMC8714953, F1
Pathway figure: Porcine Reproductive and Respiratory Syndrome Virus Evades Antiviral Innate Immunity via MicroRNAs Regulation
